Elevated PI3K signaling drives multiple Breast Cancer subtypes
Elevated PI3K signaling drives multiple Breast Cancer subtypes. Jessica R. Adams, et al. Oncotarget. 2011 Jun;2(6):435-447. PMC3248195, F1

The pathway can be activated at multiple levels including at the level of InsR/Igf-1R, c-MET or HEH2/HER3 receptors, at the level of adaptor proteins, PI3K regulatory or catalytic subunits, at the level of downstream Akt kinases or through deletion/inactivation of inhibitors of the pathway. Note, for simplicity, alternative receptor-activated signaling pathways as well as the full spectrum of PIP3 targets and Akt and TORC targets are not shown.

Candidate Homo sapiens genes, from OCR of the figure and alias matching: IGF1R, PTEN, IRS1, INPP4B, GAB1, TSC2, TSC1, AKT1, AKT2, BAD, IGFBP3, IGFBP1
Candidate Mus musculus genes, from OCR of the figure and alias matching: Pten, Inpp4b, tk, Gab1, Tsc2, Tsc1, Akt1, Akt2, Bad, Igfbp1
